Pathway figure: Bile acids as global regulators of hepatic nutrient metabolism
Paper: Bile acids as global regulators of hepatic nutrient metabolism. Phillip B. Hylemon, et al. Liver Res. 2017 Jun;1(1):10-16. PMC5673281, F4

Caption: S1PR2 activation by conjugated bile acids activates the ERK 1/2 and AKT signaling pathways and expression of sphingosine kinase 2 (SphK2) in the nuclei of liver hepatocytes. SphK2 produces S1P to inhibit histone deacetylases 1 and 2 with up-regulation of expression of the genes encoding enzymes involved in the metabolism of sterols and lipids. SphK2 activation also activates AKT in a non-insulin-dependent manner. Activation of the insulin signaling pathway is required for optimal activation of FXR and SHP induction, which represses expression of the genes involved in the metabolism of sterols and lipids.
